Pathway figure: Proposed Metabolic Pathway for degradation of dye Procion Red H3B by Pseudomonas stutzeri SPM1
Paper: Microbial degradation of Procion Red by Pseudomonas stutzeri. Sweta Parimita Bera, et al. Sci Rep. 2021;11:3075. PMC7862368, F5
